2,2',3-Trihydroxydiphenylether
KEGG compound C07733

[Properties]
  Formula: C12H10O4
  Exact mass: 218.0579
  Mol weight: 218.20

[Reactions]
  2,2',3-Trihydroxydiphenylether + Oxygen <=> 2-Hydroxy-6-oxo-6-(2-hydroxyphenoxy)-hexa-2,4-dienoate (R05413, EC 1.13.11.-)
  Dibenzo-p-dioxin + Oxygen + NADH + H+ <=> 2,2',3-Trihydroxydiphenylether + NAD+ (R05439, EC 1.14.12.-)

[Pathways]
  Dioxin degradation (map00621)
  Metabolic pathways (map01100)
  Microbial metabolism in diverse environments (map01120)
  Degradation of aromatic compounds (map01220)

[Cross-references]
  PubChem: 9935
  ChEBI: 27381
  NIKKAJI: J1.068.226F
